Regulon: Rex regulon
Organism: Desulfovibrio magneticus RS-1
Source: RegPrecise 3
Regulator type: Transcription factor
Regulation mode: repressor
Size: 32 genes in 9 operons
Method: comparative genomics reconstruction; positions are relative to the first gene's start codon
Biological process: Energy metabolism
Effector: NADH
Regulator family: Rex
Regulator locus tag: DMR_42180
Regulog: Rex - Desulfovibrionales

Regulated operons:
Operon sat
  Site: TTTGACACATTTTTCACTTG at -140 (score 4.2)
  sat (DMR_39470): Sulfate adenylyltransferase, dissimilatory-type (EC 2.7.7.4)
Operon atpI1-atpI2-atpB-atpE-rex
  Site: CTTGTGAACTTGTGCACGAG at -76 (score 4.4)
  atpI1 (DMR_42140): ATP synthase protein I
  atpI2 (DMR_42150): ATP synthase protein I2
  atpB (DMR_42160): ATP synthase A chain (EC 3.6.3.14)
  atpE (DMR_42170): ATP synthase C chain (EC 3.6.3.14)
  rex (DMR_42180): Redox-sensing transcriptional repressor Rex
Operon qrcA-qrcB-qrcC-qrcD
  Site: TTCGTGAATTTTTTCATTAG at -217 (score 5)
  qrcA (DMR_18010): cytochrome c class III family protein
  qrcB (DMR_18020): molybdopterin oxidoreductase, molybdopterin-binding subunit, putative
  qrcC (DMR_18030): molybdopterin oxidoreductase, iron-sulfur cluster-binding subunit, putative
  qrcD (DMR_18040): molybdopterin oxidoreductase, transmembrane subunit, putative
Operon adk
  Site: ATTGTGAAAAATCAAACATG at -32 (score 4.3)
  adk (DMR_16390): Adenylate kinase (EC 2.7.4.3)
Operon ppaC
  Site: ATTGGGATATTATTCACAAG at -79 (score 5.3)
  ppaC (DMR_25800): Manganese-dependent inorganic pyrophosphatase
Operon hycA-hycB-hycC-hycD
  Site: TTTGTGAAAATAATCACAAA at -133 (score 5.7)
  hycA (DMR_02450): NADP-reducing Fe-hydrogenase, subunit A
  hycB (DMR_02460): NADP-reducing hydrogenase, subunit B
  hycC (DMR_02470): NADP-reducing Fe-hydrogenase, subunit C
  hycD (DMR_02480): NADP-reducing Fe-hydrogenase, subunit D
Operon apsB-apsA-qmoA-qmoB-qmoC-DMR_05440
  Site: CTTGTTAAACCGATCACAAG at -279 (score 4.4)
  apsB (DMR_05390): Adenylylsulfate reductase beta-subunit (EC 1.8.99.2)
  apsA (DMR_05400): Adenylylsulfate reductase alpha-subunit (EC 1.8.99.2)
  qmoA (DMR_05410): quinone-interacting membrane-bound oxidoreductase complex subunit A
  qmoB (DMR_05420): quinone-interacting membrane-bound oxidoreductase complex subunit B
  qmoC (DMR_05430): quinone-interacting membrane-bound oxidoreductase complex subunit C
  DMR_05440: hypothetical protein
Operon dsrA-dsrB-dsrD
  Site: ATTGTTCAAAACTTCACGTT at -166 (score 4.1)
  dsrA (DMR_03600): Sulfite reductase alpha subunit (EC 1.8.99.1)
  dsrB (DMR_03610): Sulfite reductase beta subunit (EC 1.8.99.1)
  dsrD (DMR_03620): Dissimilatory sulfite reductase D
Operon atpF1-atpF2-atpH-atpA-atpG-atpD-atpC
  Sites: TTCGGTCAATTCTTCACAAA at -163 (score 4.6); TTTGCAAAAATTTTCACAAC at -36 (score 5.1)
  atpF1 (DMR_04760): ATP synthase B' chain (EC 3.6.3.14)
  atpF2 (DMR_04770): ATP synthase F0, B subunit
  atpH (DMR_04780): ATP synthase delta chain (EC 3.6.3.14)
  atpA (DMR_04790): ATP synthase alpha chain (EC 3.6.3.14)
  atpG (DMR_04800): ATP synthase gamma chain (EC 3.6.3.14)
  atpD (DMR_04810): ATP synthase beta chain (EC 3.6.3.14)
  atpC (DMR_04820): ATP synthase epsilon chain (EC 3.6.3.14)
